Rhox3a (MGI:MGI:2676626)
Organism: Mus musculus
Type: Gene Ontology causal activity model

Annotated activities:
- Rhox3a has no recorded molecular function [GO_REF:0000015]
- Rhox3a acts causally upstream of or within negative regulation of transcription by RNA polymerase II [PMID 18077458]
Other statements:
- Rhox3a has no recorded location [GO_REF:0000015]